MNXR145805: Nucleoside triphosphate pyrophosphorylase (ditp)

Reaction: diphosphate (MNXM11) + dIMP (MNXM1922) + H(+) (MNXM1) = dITP (MNXM728062) + H2O (WATER)
Mass and charge balanced.
EC numbers: 3.6.1.-; 3.6.1.19 (Transferred entry: 3.6.1.9); 3.6.1.66 (XTP/dITP diphosphatase); 3.6.1.9 (nucleotide diphosphatase)

The same reaction in each source database:
- BiGG NTPP10 (Nucleoside triphosphate pyrophosphorylase (ditp)): DIMP C10H12N4O7P + H+ + Diphosphate = DITP(4-) + H2O H2O
- BiGG NTPP10_1 (Nucleoside triphosphate pyrophosphorylase (ditp)): DIMP C10H12N4O7P + Diphosphate = DITP(4-) + H2O H2O
- KEGG R03531 (2'-deoxyinosine-5'-triphosphate pyrophosphohydrolase; dITP diphosphohydrolase (diphosphate-forming)): dITP + H2O <=> 2'-Deoxyinosine 5'-phosphate + Diphosphate
- MetaCyc RXN0-1602: dITP + H2O => H+ + dIMP + diphosphate
- Rhea 28342: dITP + H2O = dIMP + diphosphate + H(+)
- SABIO-RK 9408: H2O + dITP = Diphosphate + dIMP
- ModelSEED rxn02518 (2'-Deoxyinosine-5'-triphosphate pyrophosphohydrolase; Nucleoside triphosphate pyrophosphorylase (ditp); R03531; dITP diphosphohydrolase (diphosphate-forming)): H2O + dITP = PPi + 2 H+ + dIMP
- VMH NTPP10: Water + dITP(4-) => h + Diphosphate + 2-deoxyinosine 5-phosphate(2-)
